Subnetworks identified from TCGA ovarian cancer gene expression data set
INTEGRATIVE NETWORK ANALYSIS TO IDENTIFY ABERRANT PATHWAY NETWORKS IN OVARIAN CANCER. LI CHEN, et al. Pac Symp Biocomput. :31-42. PMC3608394, F5

Subnetworks identified from TCGA ovarian cancer gene expression data set. Subnetworks are merged if more than 2 genes are common. Node shape indicates the seed gene (hexagon) or non-seed gene (ellipse). Node color indicates the fold change between ‘high risk’ and ‘low risk’ groups. Red represents over-expressed in ‘high risk’ group and green reflects over-expressed in ‘low risk’ group. Enriched pathways and GO functional annotations are: (a) ErbB signaling pathway: p=2.43e-10; Cell cycle: p=1.47e-07. (b) Notch signaling pathway p=1.11e-16; Apoptosis p=3.76e-04. (c) Genes involved in Homologous Recombination Repair p=8.56e-08; Nucleus p=6.61e-04.

Possible Homo sapiens genes, matched automatically to the figure's text: NRAS, GNG4, APP, RB1, DMPK, SRC, YWHAB, CREBBP, MAPT, BRCA1, LFNG, AURKA, RAD51, MYC, TBP, MAX
